Regulon: HexR regulon
Organism: Vibrio fischeri ES114
Source: RegPrecise 3
Regulator type: Transcription factor
Regulation mode: repressor (activator)
Size: 21 genes in 14 operons
Method: comparative genomics reconstruction; positions are relative to the first gene's start codon
Biological process: Central carbohydrate metabolism
Effector: 2-keto-3-deoxy-6-phosphogluconate
Regulator family: RpiR
Regulator locus tag: VF_0891
Regulog: HexR - Vibrionales

Regulated operons:
- gpmM. Site: TGTAGTAAAATTACA at -63 (score 5.4). Genes: gpmM (VF_0202): 2,3-bisphosphoglycerate-independent phosphoglycerate mutase (EC 5.4.2.1).
- ptsH-ptsI-crr. Site: TGTAAAATAATTACA at -206 (score 5.2). Genes: ptsH (VF_1894): Phosphocarrier protein of PTS system; ptsI (VF_1895): Phosphoenolpyruvate-protein phosphotransferase of PTS system (EC 2.7.3.9); crr (VF_1897): PTS system, glucose-specific IIA component (EC 2.7.1.69).
- ppc. Sites: TGAAATAAATTTACA at -177 (score 4.7); TGTAACAAAATTACA at -31 (score 5.1). Genes: ppc (VF_2308): Phosphoenolpyruvate carboxylase (EC 4.1.1.31).
- hexR. Site: TGTTATTAAAATACA at -148 (score 4.6). Genes: hexR (VF_0891): Central carbohydrate metabolism transcription regulator HexR, RpiR family.
- nirB-nirD. Site: TGTAAAAAAACTACA at -184 (score 5). Genes: nirB (VF_0776): Nitrite reductase [NAD(P)H] large subunit (EC 1.7.1.4); nirD (VF_0775): Nitrite reductase [NAD(P)H] small subunit (EC 1.7.1.4).
- aceB-aceA. Site: TGTAATTTAATTACG at -295 (score 5.5). Genes: aceB (VF_1973): Malate synthase (EC 2.3.3.9); aceA (VF_1972): Isocitrate lyase (EC 4.1.3.1).
- ygaW. Sites: TGTAATTTTATTACC at -226 (score 5.3); TGTAAATTTACTACA at -164 (score 5). Genes: ygaW (VF_0967): Putative inner membrane protein.
- pepD. Sites: AGAAATTAAATTACA at -275 (score 4.6); TGTAATTTTATTACG at -200 (score 5.4). Genes: pepD (VF_0736): Aminoacyl-histidine dipeptidase (Peptidase D) (EC 3.4.13.3).
- gltB-gltD. Site: TGTAGGATAGTTACA at -299 (score 4.3). Genes: gltB (VF_2124): Glutamate synthase [NADPH] large chain (EC 1.4.1.13); gltD (VF_2125): Glutamate synthase [NADPH] small chain (EC 1.4.1.13).
- gapA. Site: TGTAATTTTACTACC at -62 (score 5.1). Genes: gapA (VF_0913): NAD-dependent glyceraldehyde-3-phosphate dehydrogenase (EC 1.2.1.12).
- glgC-glgA. Site: TGTAAATAATTTATG at -84 (score 4.1). Genes: glgC (VF_A0806): Glucose-1-phosphate adenylyltransferase (EC 2.7.7.27); glgA (VF_A0805): Glycogen synthase, ADP-glucose transglucosylase (EC 2.4.1.21).
- pntA-pntB. Site: TGTCATTTTATTACA at -87 (score 4.9). Genes: pntA (VF_A0586): NAD(P) transhydrogenase alpha subunit (EC 1.6.1.2); pntB (VF_A0585): NAD(P) transhydrogenase subunit beta (EC 1.6.1.2).
- grcA. Sites: TGTAGTAAATTTACC at -238 (score 4.7); TGTAGTTTTTTGACA at -107 (score 4.4). Genes: grcA (VF_2115): Autonomous glycyl radical cofactor.
- tpiA. Site: TGTTATATTTTTACG at -52 (score 4.2). Genes: tpiA (VF_0206): Triosephosphate isomerase (EC 5.3.1.1).
